# ribose-5-phosphate:ammonia ligase (ADP-forming)
KEGG reaction R01053

Equation:
ATP + D-Ribose 5-phosphate + Ammonia <=> ADP + Orthophosphate + 5-Phosphoribosylamine

Compounds:
* ATP (C00002, C10H16N5O13P3)
* ADP (C00008, C10H15N5O10P2)
* Orthophosphate (C00009, H3PO4)
* Ammonia (C00014, NH3)
* D-Ribose 5-phosphate (C00117, C5H11O8P)
* 5-Phosphoribosylamine (C03090, C5H12NO7P)

Substrate-product pairs:
* ATP / ADP (RC00002)
* D-Ribose 5-phosphate / 5-Phosphoribosylamine (RC00431)

Pathways:
* Purine metabolism (map00230)
* Metabolic pathways (map01100)

Enzymes:
* ribose-5-phosphate---ammonia ligase (EC 6.3.4.7)

Cross-references:
* RHEA: 13780
